Phenoxybenzamine
Rattus norvegicus, Comparative Toxicogenomics Database, MeSH D010643

Phenoxybenzamine results in increased expression of protein:
- Fos (PMID 22236039)
- Gfap (PMID 17845906)

Phenoxybenzamine results in decreased expression of mRNA:
- Gal (PMID 7537244)
- St8sia4 (PMID 17845906)

Phenoxybenzamine affects the activity of protein:
- Calca (PMID 10075105)

Phenoxybenzamine results in decreased secretion of protein:
- Gnrh1 (PMID 17845906)

Phenoxybenzamine affects the localization of protein modified form:
- Ncam1 (PMID 17845906)

Phenoxybenzamine results in decreased expression of protein modified form:
- Ncam1 (PMID 17845906)

Interactions in context:
- [chlorethylclonidine co-treated with Phenoxybenzamine] inhibits the reaction [Norepinephrine results in increased activity of ADRA1A protein] (PMID 10416824)
- Phenoxybenzamine inhibits the reaction [Norepinephrine results in increased activity of ADRA1A protein] (PMID 10416824)
- Phenoxybenzamine binds to and results in decreased activity of ADRB1 protein (PMID 11886792)
- Phenoxybenzamine inhibits the reaction [[Estrogens co-treated with Progesterone] results in increased expression of GAL mRNA] (PMID 7512492)
- Phenoxybenzamine affects the reaction [Serotonin binds to HTR2A protein] (PMID 8627522)
- Phenoxybenzamine inhibits the reaction [Norepinephrine results in decreased secretion of and results in decreased expression of LHB protein] (PMID 3953791)
- Phenoxybenzamine results in decreased secretion of and results in decreased expression of LHB protein (PMID 3953791)
- Phenoxybenzamine inhibits the reaction [Ethanol results in increased secretion of POMC protein] (PMID 22236039)

Effects on cell and tissue processes:
- Phenoxybenzamine inhibits the reaction [Cholera Toxin results in increased lipid catabolic process], in Epididymis, Adipose Tissue (PMID 1193734)
- Phenoxybenzamine inhibits the reaction [Epinephrine results in increased lipid catabolic process], in Epididymis, Adipose Tissue (PMID 1193734)
- Phenoxybenzamine inhibits the reaction [Isoproterenol results in increased lipid catabolic process], in Epididymis, Adipose Tissue (PMID 1193734)
- Phenoxybenzamine inhibits the reaction [Norepinephrine results in increased lipid catabolic process], in Epididymis, Adipose Tissue (PMID 1193734)
- Phenoxybenzamine inhibits the reaction [Theophylline results in increased lipid catabolic process], in Epididymis, Adipose Tissue (PMID 1193734)
- Phenoxybenzamine inhibits the reaction [Clonidine results in increased positive regulation of urine volume], in Urine (PMID 7400963)
- [Epinephrine co-treated with Phenoxybenzamine] results in decreased regulation of blood pressure, in Blood Vessels (PMID 2900909)
- [Isoproterenol co-treated with Phenoxybenzamine] results in decreased regulation of blood pressure, in Blood Vessels (PMID 2900909)
- [Norepinephrine co-treated with Phenoxybenzamine] results in decreased regulation of blood pressure, in Blood Vessels (PMID 2900909)
- Pentobarbital inhibits the reaction [Phenoxybenzamine results in decreased regulation of blood pressure], in Cardiovascular System (PMID 6106541)
- Phenoxybenzamine affects regulation of blood pressure, in Blood Vessels (PMID 2894880)
- [Phenoxybenzamine co-treated with Idazoxan] results in decreased regulation of blood pressure, in Blood Vessels (PMID 2894880)
- Phenoxybenzamine inhibits the reaction [Epinephrine results in increased regulation of blood pressure], in Cardiovascular System (PMID 20523)
- Phenoxybenzamine inhibits the reaction [Epinephrine results in increased regulation of blood pressure], in Blood Vessels (PMID 618731)
- Phenoxybenzamine inhibits the reaction [Nicotine affects regulation of blood pressure], in Blood Vessels (PMID 7296375)
- Phenoxybenzamine inhibits the reaction [N,N-di-n-propyldopamine results in decreased regulation of blood pressure], in Arteries (PMID 7252851)
- Phenoxybenzamine inhibits the reaction [Norepinephrine results in increased regulation of blood pressure], in Cardiovascular System (PMID 20523)
- Phenoxybenzamine promotes the reaction [Cnidarian Venoms results in increased regulation of blood pressure], in Arteries (PMID 4396129)
- Phenoxybenzamine results in decreased regulation of blood pressure, in Cardiovascular System (PMID 240283, 6106541, 7197111)
- Phenoxybenzamine results in decreased regulation of blood pressure, in Arteries (PMID 4396129)
- [Propranolol co-treated with Phenoxybenzamine] results in decreased regulation of blood pressure, in Cardiovascular System (PMID 20523)
- [Epinephrine co-treated with Phenoxybenzamine] results in increased regulation of heart rate, in Heart (PMID 2900909)
- [Isoproterenol co-treated with Phenoxybenzamine] results in increased regulation of heart rate, in Heart (PMID 2900909)
- Pentobarbital inhibits the reaction [Phenoxybenzamine results in increased regulation of heart rate], in Heart (PMID 6106541)
- [Phenoxybenzamine co-treated with Idazoxan] results in increased regulation of heart rate, in Heart (PMID 2894880)
- Phenoxybenzamine results in increased regulation of heart rate, in Heart (PMID 20523, 2894880, 6106541)
- Propranolol inhibits the reaction [Phenoxybenzamine results in increased regulation of heart rate], in Heart (PMID 20523)
- Phenoxybenzamine affects regulation of membrane potential, in Mesenteric Veins (PMID 7114244)
- [Phenoxybenzamine co-treated with Nifedipine] promotes the reaction [cirazoline results in increased vasoconstriction], in Blood Vessels (PMID 2993928)
- Phenoxybenzamine inhibits the reaction [cirazoline results in increased vasoconstriction], in Blood Vessels (PMID 2993928)
- Phenoxybenzamine inhibits the reaction [Cyclosporine results in increased vasoconstriction], in Kidney, Blood Vessels (PMID 2778718)
- Phenoxybenzamine inhibits the reaction [indanidine results in increased vasoconstriction], in Blood Vessels (PMID 2993928)
- Phenoxybenzamine inhibits the reaction [Ouabain results in increased vasoconstriction], in Liver (PMID 6278135)
- Phenoxybenzamine inhibits the reaction [St 587 results in increased vasoconstriction], in Blood Vessels (PMID 2993928)
- Phenoxybenzamine promotes the reaction [Nifedipine inhibits the reaction [indanidine results in increased vasoconstriction]], in Blood Vessels (PMID 2993928)
- Phenoxybenzamine promotes the reaction [Nifedipine inhibits the reaction [St 587 results in increased vasoconstriction]], in Blood Vessels (PMID 2993928)
